AT3G32040, geranylgeranyl pyrophosphate synthase 12 (Arabidopsis thaliana)

Lipid-related gene in the LIPID MAPS Proteome Database (LMP010352). Gene ID 822957. UniProt Q9LHR4.

Alternate names: geranylgeranyl pyrophosphate synthase 12
EC Number: 2.5.1.-
Catalytic Activity: (2E,6E)-farnesyl diphosphate + isopentenyl diphosphate = diphosphate + geranylgeranyl diphosphate.
Catalytic Activity: Dimethylallyl diphosphate + isopentenyl diphosphate = diphosphate + geranyl diphosphate.
Catalytic Activity: Geranyl diphosphate + isopentenyl diphosphate = diphosphate + (2E,6E)-farnesyl diphosphate.
Cofactor: Name=Mg(2+); Xref=ChEBI:CHEBI:18420; Evidence={ECO:0000250}; Note=Binds 3 Mg(2+) ions per subunit. {ECO:0000250};
Function: Catalyzes the trans-addition of the three molecules of IPP onto DMAPP to form geranylgeranyl pyrophosphate. {ECO:0000250}.
Pathway: Isoprenoid biosynthesis; farnesyl diphosphate biosynthesis; farnesyl diphosphate from geranyl diphosphate and isopentenyl diphosphate: step 1/1.
Pathway: Isoprenoid biosynthesis; geranyl diphosphate biosynthesis; geranyl diphosphate from dimethylallyl diphosphate and isopentenyl diphosphate: step 1/1.
Pathway: Isoprenoid biosynthesis; geranylgeranyl diphosphate biosynthesis; geranylgeranyl diphosphate from farnesyl diphosphate and isopentenyl diphosphate: step 1/1.
Similarity: Belongs to the FPP/GGPP synthase family. {ECO:0000305}.
Subcellular Location: Plastid, chloroplast {ECO:0000305}.
Subunit: Monomer. {ECO:0000250}.
KEGG pathways: Biosynthesis of secondary metabolites; Metabolic pathways; Terpenoid backbone biosynthesis
GO function: dimethylallyltranstransferase activity (IEA); farnesyltranstransferase activity (IEA); geranyltranstransferase activity (IEA); metal ion binding (IEA)
GO process: carotenoid biosynthetic process (IEA); farnesyl diphosphate biosynthetic process (IEA); geranyl diphosphate biosynthetic process (IEA); geranylgeranyl diphosphate biosynthetic process (IEA)
GO component: chloroplast (IEA)
Domains: Isoprenoid synthase domain; Polyprenyl synthetase; Polyprenyl synthetase-related